Pathway: glycine biosynthesis
Organism: Sulfurimonas denitrificans (strain ATCC 33889 / DSM 1251) (Thiomicrospira denitrificans (strain ATCC 33889 / DSM 1251))

Class: Amino-acid biosynthesis

Sub-pathway: glycine from L-serine
Step 1 of 1: Serine hydroxymethyltransferase 1, gene glyA1 (Suden_1274), UniProt Q30R29, EC 2.1.2.1
  (6R)-5,10-methylene-5,6,7,8-tetrahydrofolate + glycine + H2O = (6S)-5,6,7,8-tetrahydrofolate + L-serine [RHEA:15481]
  Cofactors: pyridoxal 5'-phosphate
  Location: Cytoplasm
  Evidence for the pathway: by sequence model
Step 1 of 1: Serine hydroxymethyltransferase 2, gene glyA2 (Suden_1947), UniProt Q30P60, EC 2.1.2.1
  (6R)-5,10-methylene-5,6,7,8-tetrahydrofolate + glycine + H2O = (6S)-5,6,7,8-tetrahydrofolate + L-serine [RHEA:15481]
  Cofactors: pyridoxal 5'-phosphate
  Location: Cytoplasm
  Evidence for the pathway: by sequence model
